cis-9,10-Epoxystearic acid (cpd20674) in ModelSEED biochemistry

formula C18H33O3, charge -1, mass 298.0; SMILES CCCCCCCCC1OC1CCCCCCCC(=O)[O-]; InChIKey IMYZYCNQZDBZBQ-UHFFFAOYSA-M

Synonyms: 8-(3-octyloxiran-2-yl)octanoate; 9,10-epoxyoctadecanoate; 9,10-epoxystearate; 9,10-epoxystearic acid; 9R,10S-epoxystearate; cis-3-octyloxirane octanoic acid; epoxyoleic acid

KEGG C19418; MetaCyc CPD-10514; ChEBI 85195

Formed in:
- Oleate + Lipid hydroperoxide <=> Alcohol + cis-9,10-Epoxystearic acid (rxn16302, EC 1.11.2.3)
- 2 NADPH + O2 + Oleate => H2O + 2 NADP + cis-9,10-Epoxystearic acid (rxn22463)
- Oleate + A-LIPID-HYDROPEROXIDE <=> cis-9,10-Epoxystearic acid + Alcohols (rxn25849, EC 1.11.-.-)
- O2 + Oleate + Reduced flavin <=> H2O + H+ + Flavin + cis-9,10-Epoxystearic acid (rxn44924)
- Oleate + A-LIPID-HYDROPEROXIDE <=> Alcohol + cis-9,10-Epoxystearic acid (rxn45647)
- H2O + 1-octadecanoyl-2-(9,10-epoxyoctadecanoyl)-sn-glycero-3-phospho-L-serine => H+ + cis-9,10-Epoxystearic acid + 1-octadecanoyl-sn-glycero-3-phosphoserine (rxn54652)
Consumed in:
- NADPH + O2 + H+ + cis-9,10-Epoxystearic acid => H2O + NADP + 9,10-Epoxy-18-hydroxystearate (rxn16291, EC 1.14.-.-, 1.14.13.-)
- H2O + cis-9,10-Epoxystearic acid <=> 9,10-Dihydroxystearate (rxn16305, EC 3.3.2.-)
- H2O + cis-9,10-Epoxystearic acid <=> 9,10-Dihydroxystearic acid (rxn16306, EC 3.3.2.-)
- H2O + cis-9,10-Epoxystearic acid <=> (9S,10S)-9,10-Dihydroxyoctadecanoate (rxn16307, EC 3.3.2.-)
- O2 + cis-9,10-Epoxystearic acid + Reduced flavin <=> H2O + H+ + Flavin + 9,10-Epoxy-18-hydroxystearate (rxn41607)
- O2 + cis-9,10-Epoxystearic acid + reduced [NADPH--hemoprotein reductase] <=> H2O + H+ + 9,10-Epoxy-18-hydroxystearate + oxidized [NADPH--hemoprotein reductase] (rxn53527)